A lipid-related gene of Arabidopsis thaliana (LIPID MAPS Proteome Database).

GO function: ATP binding (IEA); protein kinase activity (IEA)
GO component: plasma membrane (IDA)
Domains: Protein kinase domain; Protein kinase-like domain; Serine-threonine/tyrosine-protein kinase catalytic domain; Tetratricopeptide-like helical domain

Together, these records describe AT1G01740, brassinosteroid-signaling kinase 4 (Arabidopsis thaliana).